crm (ZFIN:ZDB-GENE-070117-2520)
Organism: Danio rerio
Type: Gene Ontology causal activity model

Annotated activities:
- ZDB-GENE-070117-2520 acts causally upstream of or within dorsal/ventral pattern formation [mutant phenotype: PMID 9118801]